unm_mh18 (ZFIN:ZDB-GENE-180320-2)
Organism: Danio rerio
Type: Gene Ontology causal activity model

Annotated activities:
- ZDB-GENE-180320-2 acts causally upstream of or within dermal bone morphogenesis [PMID 28835471]